MNXR171267: ADP:L-serine 3-phosphotransferase

Reaction: O-phospho-L-serine (MNXM1094062) + H(+) (MNXM1) + AMP (MNXM728294) = ADP (MNXM40333) + L-serine (MNXM737787)
Mass and charge balanced.
Compounds:
- O-phospho-L-serine (MNXM1094062; chebi:57524), C3H6NO6P, charge -2, SMILES [NH3+][C@@H](COP(=O)([O-])[O-])C(=O)[O-]
- H(+) (MNXM1; mnx:PROTON), H, charge 1, SMILES [H+]
- AMP (MNXM728294; chebi:456215), C10H12N5O7P, charge -2, SMILES NC1=NC=NC2=C1N=CN2[C@@H]1O[C@H](COP(=O)([O-])[O-])[C@@H](O)[C@H]1O
- ADP (MNXM40333; chebi:456216), C10H12N5O10P2, charge -3, SMILES NC1=NC=NC2=C1N=CN2[C@@H]1O[C@H](COP(=O)([O-])OP(=O)([O-])[O-])[C@@H](O)[C@H]1O
- L-serine (MNXM737787; chebi:33384), C3H7NO3, charge 0, SMILES [NH3+][C@@H](CO)C(=O)[O-]
EC numbers: 2.7.1.226 (L-serine kinase (ADP)); 2.7.1.bn

The same reaction in each source database:
- KEGG R12342 (ADP:L-serine 3-phosphotransferase): ADP + L-Serine <=> AMP + O-Phospho-L-serine
- MetaCyc RXN-19824: L-serine + ADP => O-phospho-L-serine + AMP + H+
- Rhea 59176: L-serine + ADP = O-phospho-L-serine + AMP + H(+)
- ModelSEED rxn47660: ADP + L-Serine = AMP + 2 H+ + phosphoserine
